Aromatic-Primary-Alcohols (cpd22395) in ModelSEED biochemistry

formula CH3OR, charge 0; SMILES *CO

Synonyms: Aromatic alcohol; Aromatic primary alcohol

MetaCyc Aromatic-Primary-Alcohols

Consumed in:
- O2 + Aromatic-Primary-Alcohols <=> H2O2 + Aryl-Aldehyde (rxn19187, EC 1.1.3.7)
- NADP + Aromatic-Primary-Alcohols <=> NADPH + H+ + Aryl-Aldehyde (rxn41192, EC 1.1.1.91)
- NAD + Aromatic-Primary-Alcohols <=> NADH + H+ + Aryl-Aldehyde (rxn46762)